EC 2.3.1.250: [Wnt protein] O-palmitoleoyl transferase (BRENDA) (part 2 of 2)
Reaction: (9Z)-hexadec-9-enoyl-CoA + [Wnt]-L-serine = CoA + [Wnt]-O-(9Z)-hexadec-9-enoyl-L-serine

Cloning:
- gene MG61, DNA and amino acid sequence determination and analysis, sequence comparisons; Homo sapiens [Tanaka 2000]
- gene mom-1, DNA and amino acid sequence determination and analysis, sequence comparisons; Caenorhabditis elegans [Tanaka 2000]
- gene Porc, DNA and amino acid sequence determination and analysis, sequence comparisons, recombinant expression in HEK-293 cells with or without co-expression of Wg; Drosophila melanogaster [Tanaka 2000]
- gene porc, expression of the enzyme tagged with three HA epitopes at amino acid 28. Capped porc, porc3HA28, DELTA34, DELTA66, and DELTA110 RNA are prepared by in vitro transcription and RNA is injected into Drosophila embryos; Drosophila melanogaster [Tanaka 2000]
- gene PORCN, DNA and amino acid sequence determination and analysis, genotyping; Homo sapiens [Wang 2007]
- gene PORCN, quantitative PCR enzyme expression analysis; Mus musculus [Proffitt 2012]
- gene PORCN, quantitative RT-PCR enzyme expression analysis. PORCN splice variants differ globally in signaling activity in HT-1080 cells; Homo sapiens [Proffitt 2012]
- gene Xporc, DNA and amino acid sequence determination and analysis, sequence comparisons; Xenopus laevis [Tanaka 2000]
- overexpression of HA-tagged human PORC to confirm the ability of hPORC RNAi constructs to knockdown hPORC expression; Homo sapiens [Galli 2007]
- single gene Mporc, variants by alternative splicing, DNA and amino acid sequence determination and analysis, sequence comparisons, co-expression in COS-1 cells of HA-tagged Mporc and either Myc-tagged Wnt or partial laminin beta chain, recombinant expression in HEK-293 cells with or without co-expression of Drosophila melanogaster Wnt variant Wg; Mus musculus [Tanaka 2000]

Application:
- drug development (PORCN is a prominent target for developing inhibitors for various cancers); Homo sapiens [Lee 2019]

Names used:
- CG6205; Drosophila melanogaster [Tanaka 2000]
- MG61; Homo sapiens [Tanaka 2000]
- Mom-1; Caenorhabditis elegans [Tanaka 2000]
- Mporc; Mus musculus [Tanaka 2000]
- mPorcD; Mus musculus [Galli 2007]
- PORC; Drosophila melanogaster, Mus musculus, Homo sapiens [Takada 2006, Tanaka 2000]
- PORCN; Homo sapiens, Caenorhabditis elegans, Mus musculus, Danio rerio [Tanaka 2000, Miranda 2014, Proffitt 2012, Wang 2013, Gao 2014, Wang 2007, Galli 2016]
- porcupine; Mus musculus, Homo sapiens [Galli 2016, Asciolla 2017, Lee 2019]
- PPN; Homo sapiens [Tanaka 2000]
- protein-serine O-palmitoleoyltransferase porcupine (UniProt); Homo sapiens [Wang 2007]
- Xporc; Xenopus laevis [Tanaka 2000]

References:
[Takada 2006] Takada, R.; Satomi, Y.; Kurata, T.; Ueno, N.; Norioka, S.; Kondoh, H.; Takao, T.; Takada, S. Monounsaturated fatty acid modification of Wnt p+rotein: its role in Wnt secretion (2006), Dev. Cell, 11, 791-801.
[Galli 2007] Galli, L.; Barnes, T.; Secrest, S.; Kadowaki, T.; Burrus, L. Porcupine-mediated lipid-modification regulates the activity and distribution of Wnt proteins in the chick neural tube (2007), Development, 134, 3339-3348.
[Tanaka 2000] Tanaka, K.; Okabayashi, K.; Asashima, M.; Perrimon, N.; Kadowaki, T. The evolutionarily conserved porcupine family is involved in the processing of the Wnt family (2000), Eur. J. Biochem., 267, 4300-4311.
[Miranda 2014] Miranda, M.; Galli, L.M.; Enriquez, M.; Szabo, L.A.; Gao, X.; Hannoush, R.N.; Burrus, L.W. Identification of the WNT1 residues required for palmitoylation by Porcupine (2014), FEBS Lett., 588, 4815-4824.
[Proffitt 2012] Proffitt, K.D.; Virshup, D.M. Precise regulation of porcupine activity is required for physiological Wnt signaling (2012), J. Biol. Chem., 287, 34167-34178.
[Wang 2013] Wang, X.; Moon, J.; Dodge, M.E.; Pan, X.; Zhang, L.; Hanson, J.M.; Tuladhar, R.; Ma, Z.; Shi, H.; Williams, N.S.; Amatruda, J.F.; Carroll, T.J.; Lum, L.; Chen, C. The development of highly potent inhibitors for porcupine (2013), J. Med. Chem., 56, 2700-2704.
[Gao 2014] Gao, X.; Hannoush, R.N. Single-cell imaging of Wnt palmitoylation by the acyltransferase porcupine (2014), Nat. Chem. Biol., 10, 61-68.
[Wang 2007] Wang, X.; Reid Sutton, V.; Omar Peraza-Llanes, J.; Yu, Z.; Rosetta, R.; Kou, Y.C.; Eble, T.N.; Patel, A.; Thaller, C.; Fang, P.; Van den Veyver, I.B. Mutations in X-linked PORCN, a putative regulator of Wnt signaling, cause focal dermal hypoplasia (2007), Nat. Genet., 39, 836-838.
[Galli 2016] Galli, L.M.; Zebarjadi, N.; Li, L.; Lingappa, V.R.; Burrus, L.W. Divergent effects of porcupine and Wntless on WNT1 trafficking, secretion, and signaling (2016), Exp. Cell Res., 347, 171-183 .
[Asciolla 2017] Asciolla, J.J.; Miele, M.M.; Hendrickson, R.C.; Resh, M.D. An in vitro fatty acylation assay reveals a mechanism for Wnt recognition by the acyltransferase porcupine (2017), J. Biol. Chem., 292, 13507-13513 .
[Lee 2019] Lee, C.J.; Rana, M.S.; Bae, C.; Li, Y.; Banerjee, A. In vitro reconstitution of Wnt acylation reveals structural determinants of substrate recognition by the acyltransferase human porcupine (2019), J. Biol. Chem., 294, 231-245 .